Ganglioside GM2(d20:0)
======================

SwissLipids class SLM:000758548.
Synonyms: N-acetyl-beta-D-galactosaminyl-(1->4)-[N-acetyl-alpha-neuraminosyl-(2->3)]-beta-D-galactosyl-(1->4)-beta-D-glucosyl-(1<->1')-ceramide(d20:0)(1-)
Parent class: Ganglioside GM2
Formula: C52H91N3O26R
SMILES: [C@@]1(O[C@H]2[C@H]([C@H](O[C@H]([C@@H]2O)O[C@@H]3[C@H](O[C@@H](OC[C@@H]([C@@H](CCCCCCCCCCCCCCCCC)O)NC(=O)*)[C@@H]([C@H]3O)O)CO)CO)O[C@H]4[C@@H]([C@H]([C@@H](O)[C@H](O4)CO)O)NC(C)=O)(O[C@H]([C@H](NC(=O)C)[C@H](C1)O)[C@@H]([C@H](O)CO)O)C([O-])=O
ChEBI: CHEBI:141684
Lipid structures in the class: 85